Pathway figure: Glycosylation of a Fasciclin-Like Arabinogalactan-Protein (SOS5) Mediates Root Growth and Seed Mucilage Adherence via a Cell Wall Receptor-Like Kinase (FEI1/FEI2) Pathway in Arabidopsis
Paper: Glycosylation of a Fasciclin-Like Arabinogalactan-Protein (SOS5) Mediates Root Growth and Seed Mucilage Adherence via a Cell Wall Receptor-Like Kinase (FEI1/FEI2) Pathway in Arabidopsis. Debarati Basu, et al. PLoS One. 2016;11(1):e0145092. PMC4701510, F11

Caption: Signaling of normal root growth may involve GALT2/GALT5-dependent glycosylation of SOS5 and glycosylated SOS5 binding FEI1/FEI2, possibly inducing dimer formation and activation of the kinase domain as well as allowing for the binding of FEI1/FEI2 to ACC synthase. Such binding will inhibit the production of ACC, a potential signaling molecule and ethylene precursor, which directly or indirectly inhibits cellulose synthase/cellulose biosynthesis independent of ethylene. In contrast, when GALT2/GALT5-dependent SOS5 glycosylation is inhibited or SOS5 is mutated or FEI1/FEI2 is mutated, ACC synthase can no longer bind to FEI. Consequently, unbound ACC synthase produces ACC, which inhibits cellulose synthesis as well as leads to the production of ethylene.
